Organism: Escherichia coli K-12 MG1655
EC: 3.6.1.-
Location: Cytoplasmic
General function: Involved in hydrolase activity
Specific function: Active on adenosine(5')triphospho(5')adenosine (Ap3A), ADP-ribose, NADH, adenosine(5')diphospho(5')adenosine (Ap2A)

Metabolites:
Adenosine diphosphate ribose; Adenosine monophosphate; D-Ribose-5-phosphate; Hydrogen ion; Water

Gene Ontology:
Function: catalytic activity; hydrolase activity

References:
PMID 16021622, PMID 9278503, PMID 16738553, PMID 9452430

Protein: ADP compounds hydrolase nudE (nudE, b3397, UniProt P45799)